Low molecular weight phosphotyrosine protein phosphatase (gene ACP1, UniProt P24666, HMDBP00095, locus 2p25); also called Adipocyte acid phosphatase, LMW-PTP, LMW-PTPase, Low molecular weight cytosolic acid phosphatase, Red cell acid phosphatase 1

Organism: Homo sapiens
Type: enzyme
EC: 3.1.3.48, 3.1.3.2
Location: Cytoplasm
General function: Involved in acid phosphatase activity
Specific function: Acts on tyrosine phosphorylated proteins, low-MW aryl phosphates and natural and synthetic acyl phosphates. Isoform 3 does not possess phosphatase activity.
Domains: LMWPc (PF01451)

Reactions:
Protein tyrosine phosphate + Water = protein tyrosine + Phosphate (experimental data)
A phosphate monoester + Water = an alcohol + Phosphate (experimental data)
reaction R00548 (experimental data)

Pathways:
Adherens junction (map04520); Riboflavin Metabolism (SMP00070); Riboflavin metabolism (map00740)

Associated metabolites:
Phosphate; Water; Flavin mononucleotide; Riboflavin

Gene Ontology:
Biological process: synaptic transmission
Cellular component: nucleus; cytoplasm; internal side of plasma membrane
Component: cytoplasm; intracellular part; cell part
Function: catalytic activity; hydrolase activity, acting on ester bonds; hydrolase activity; phosphoric ester hydrolase activity; phosphatase activity; acid phosphatase activity; phosphoprotein phosphatase activity; protein tyrosine phosphatase activity; non-membrane spanning protein tyrosine phosphatase activity
Molecular function: non-membrane spanning protein tyrosine phosphatase activity; acid phosphatase activity
Process: phosphate metabolic process; phosphorus metabolic process; dephosphorylation; protein amino acid dephosphorylation; cellular metabolic process; metabolic process

References:
PMID 14702039, PMID 15815621, PMID 15489334, PMID 19608861, PMID 18083107, PMID 1939112, PMID 1627603, PMID 1587862, PMID 8586411, PMID 1304913, PMID 9038134, PMID 10336608, PMID 8364553, PMID 11971983, PMID 15951569, PMID 9705307